MNXR156479: Lipopolysaccharide with a long O-antigenconsisting of 15 repeat unitsgroup O:18 export

Reaction: Extracellular lipopolysaccharide group O:18 with a long O antigen polysaccharide [side 1] = Extracellular lipopolysaccharide group O:18 with a long O antigen polysaccharide [side 2]
Mass and charge balanced. Transport between compartments.
Compounds:
- Extracellular lipopolysaccharide group O:18 with a long O antigen polysaccharide (MNXM1092093; biggM:LPS18__L)

The same reaction in each source database:
- BiGG EX_LPS18__L_e (Lipopolysaccharide with a long O-antigenconsisting of 15 repeat unitsgroup O:18 export): Extracellular lipopolysaccharide group O:18 with a long O antigen polysaccharide [model boundary] = Extracellular lipopolysaccharide group O:18 with a long O antigen polysaccharide [extracellular]
- BiGG LPS18TL (Lipopolysaccharide with long O-antigen consisting of 25 repeat units group O:18 lpt translocase via ATP binding cassette): Extracellular lipopolysaccharide group O:18 with a long O antigen polysaccharide [extracellular] = Extracellular lipopolysaccharide group O:18 with a long O antigen polysaccharide [periplasm]
